# SCN11A
Organism: Homo sapiens
Identifier: Q9UI33
Protein name: Sodium channel protein type 11 subunit alpha

Regulation collected from pathway and interaction resources:
1. FGF11 (Fibroblast growth factor 11) inhibits SCN11A [SIGNOR; PMID 20679355]
2. FGF12 (Fibroblast growth factor 12) inhibits SCN11A [SIGNOR; PMID 20679355]
3. FGF13 (Fibroblast growth factor 13) inhibits SCN11A [SIGNOR; PMID 20679355]
4. FGF14 (Fibroblast growth factor 14) inhibits SCN11A [SIGNOR; PMID 20679355]
5. NEDD4L (E3 ubiquitin-protein ligase NEDD4-like) inhibits SCN11A [SIGNOR; PMID 23778145]
6. ESR1 (Estrogen receptor) represses transcription of SCN11A [SIGNOR; PMID 22169964]
7. ESR2 (Estrogen receptor beta) represses transcription of SCN11A [SIGNOR; PMID 22169964]

Intercellular roles and location: cell surface, extracellular, intracellular, ion channel, peripheral, plasma membrane, receptor, transmembrane, transporter